A lipid-related gene of Rattus norvegicus (LIPID MAPS Proteome Database).

EC Number: 3.1.2.-
Summary: may mediate cell death after hypoxic/ischemic cell injury [RGD, Feb 2006]
Catalytic Activity: Palmitoyl-protein + H(2)O = palmitate + protein.
Function: Hydrolyzes fatty acids from S-acylated cysteine residues in proteins such as trimeric G alpha proteins or HRAS. Has depalmitoylating activity toward KCNMA1. Has low lysophospholipase activity (By similarity)
Similarity: Belongs to the AB hydrolase superfamily. AB hydrolase 2 family
Subcellular Location: Cytoplasm.
Subunit: Homodimer
Tissue Specificity: Ubiquitous. Detected at low levels in all tissues tested. {ECO:0000269 PubMed:8631810, ECO:0000269 PubMed:9644627}.
KEGG pathways: Glycerophospholipid metabolism
Reactome pathways: eNOS activation; eNOS activation and regulation; Metabolism; Metabolism of nitric oxide
GO function: lysophospholipase activity (IDA); palmitoyl-(protein) hydrolase activity (ISS)
GO process: fatty acid metabolic process (IEA); macromolecule depalmitoylation (ISS)
GO component: cytoplasm (IEA)
Domains: Alpha/Beta hydrolase fold; Phospholipase/carboxylesterase/thioesterase

Together, these records describe Lypla1, lysophospholipase I (Rattus norvegicus).